Organism: Homo sapiens

Subunits
Eukaryotic initiation factor 4A-I (EIF4A1, UniProt P60842), EC 3.6.4.13. ATP-dependent RNA helicase which is a subunit of the eIF4F complex involved in cap recognition and is required for mRNA binding to ribosome. In the current model of translation initiation, eIF4A unwinds RNA secondary structures in the 5'-UTR of mRNAs which is necessary to allow efficient binding of the small ribosomal subunit, and subsequent scanning for the initiator codon.
Protein phosphatase methylesterase 1 (PPME1, UniProt Q9Y570), EC 3.1.1.89. Demethylates proteins that have been reversibly carboxymethylated. Demethylates PPP2CB (in vitro) and PPP2CA. Binding to PPP2CA displaces the manganese ion and inactivates the enzyme.
Serine/threonine-protein phosphatase 2A catalytic subunit alpha isoform (PPP2CA, UniProt P67775), EC 3.1.3.16. PP2A is the major phosphatase for microtubule-associated proteins (MAPs). PP2A can modulate the activity of phosphorylase B kinase casein kinase 2, mitogen-stimulated S6 kinase, and MAP-2 kinase. Cooperates with SGOL2 to protect centromeric cohesin from separase-mediated cleavage in oocytes specifically during meiosis I (By similarity). Can dephosphorylate SV40 large T antigen and p53/TP53. Activates RAF1 by dephosphorylating it at 'Ser-259'.
Serine/threonine-protein phosphatase 2A 65 kDa regulatory subunit A alpha isoform (PPP2R1A, UniProt P30153). The PR65 subunit of protein phosphatase 2A serves as a scaffolding molecule to coordinate the assembly of the catalytic subunit and a variable regulatory B subunit. Required for proper chromosome segregation and for centromeric localization of SGOL1 in mitosis.
Serine/threonine-protein phosphatase 2A 65 kDa regulatory subunit A beta isoform (PPP2R1B, UniProt P30154). The PR65 subunit of protein phosphatase 2A serves as a scaffolding molecule to coordinate the assembly of the catalytic subunit and a variable regulatory B subunit.

Enzyme or complex: PPP2R1A-PPP2R1B-PPP2CA-PPME1-EIF4A1 complex